Candidate Homo sapiens genes, from OCR of the figure and alias matching: AASS, AASDH, HADH, AADAT, DHTKD1, GCDH

Caption: Metabolic pathway of lysine catabolism
Paper: Metabolite 2-aminoadipic acid: implications for metabolic disorders and therapeutic opportunities. Weiyan Shi, et al. Front Pharmacol. 2025;16(NA). PMC12106402, F1
Pathway figure: Metabolite 2-aminoadipic acid: implications for metabolic disorders and therapeutic opportunities
